EC 5.4.4.1: (hydroxyamino)benzene mutase (BRENDA)
Reaction: (hydroxyamino)benzene = 2-Aminophenol
Class: Isomerases > Intramolecular transferases > Transferring hydroxy groups
Synonyms: CnbB, HAB mutase, hydroxylaminobenzene hydroxymutase, hydroxylaminobenzene mutase
KEGG pathways: Aminobenzoate degradation; Microbial metabolism in diverse environments
MetaCyc pathways: 4-chloronitrobenzene degradation; 4-nitrotoluene degradation II; nitrobenzene degradation I

Protein:
- Pseudomonas oleovorans, Pseudomonas oleovorans JS45, Pseudomonas putida, Pseudomonas putida ZWL73 [Nadeau 2000, Davis 2000, He 2000, Nadeau 2003, Xiao 2006]
- able to grow on 4-chloronitrobenzene and nitrobenzene as sole carbon sources. Enzymes involved in 4-chloronitrobenzene and nitrobenzene degradation are chloronitrobenzene nitroreductase, hydroxylaminobenzene mutase, 2-aminophenol 1,6-dioxygenase, and 2-aminomuconic semialdehyde dehydrogenase. When these enzymes are coupled in vitro, they sequentially catalyze the conversions of 4-chloronitrobenzene to 2-amino-5-chloromuconic acid and nitrobenzene to 2-aminomuconic acid; Comamonas sp., Comamonas sp. CNB-1 [Wu 2006]
- encoded on 2 genes, habA and habB, only habA is expressed; Pseudomonas oleovorans [Davis 2000]
- expression in Escherichia coli, together with nitrobenzene nitroreductase; Pseudomonas oleovorans [Kadiyala 2003]

Reaction and mechanism:
- (hydroxyamino)benzene = 2-aminophenol (intramolecular hydroxyl transfer); Pseudomonas oleovorans [He 2000, Nadeau 2003]
- (hydroxyamino)benzene = 2-aminophenol (proposed intramolecular rearrangment mechanism, different from the nonenzymatic Bamberger reaction which proceeds via intermolecular hydroxyl transfer); Pseudomonas oleovorans [Nadeau 2003]

Substrates and products:
- enzymes involved in 4-chloronitrobenzene and nitrobenzene degradation are chloronitrobenzene nitroreductase, hydroxylaminobenzene mutase, 2-aminophenol 1,6-dioxygenase, and 2-aminomuconic semialdehyde dehydrogenase. When these enzymes are coupled in vitro, they sequentially catalyze the conversions of 4-chloronitrobenzene to 2-amino-5-chloromuconic acid and nitrobenzene to 2-aminomuconic acid; Comamonas sp., Comamonas sp. CNB-1 [Wu 2006]
- (hydroxyamino)benzene -> 2-aminophenol; Pseudomonas oleovorans [He 2000]
- (hydroxyamino)benzene -> 2-aminophenol (highly selective for the production of the ortho-isomer; product: highly selective for the production of the ortho-isomer); Pseudomonas oleovorans, Pseudomonas oleovorans JS45 [Nadeau 2000, Davis 2000]
- 4-chloro-(hydroxyamino)benzene -> 2-amino-5-chlorophenol (in presence of chloronitrobenzene nitroreductase, degradation of 4-chloronitrobenzene to 2-amino-5-chlorophenol, which is the ring-cleavage substrate in degradation of 4-chloronitrobenzene); Pseudomonas putida, Pseudomonas putida ZWL73 [Xiao 2006]
- 4-hydoxyaminobiphenyl ether -> 2-amino-5-phenoxyphenol; Pseudomonas oleovorans, Pseudomonas oleovorans JS45 [Nadeau 2000]
- 4-hydroxyylaminobenzoate -> 4-amino-3-hydroxybenzoate; Pseudomonas oleovorans [Nadeau 2003]

Inhibitors (-):
- Triton X-100 (0.5%); Pseudomonas oleovorans [He 2000]
- Zn2+ (1 mM, 70% inhibition); Pseudomonas oleovorans [He 2000]

KM:
- 0.15 mM for (hydroxylamino)benzene (at pH 7.0); Pseudomonas oleovorans [He 2000]

Specific activity:
- 38 µmol/min/mg; Pseudomonas oleovorans [He 2000]

Localisation:
- not an integral membrane protein; Pseudomonas oleovorans [Davis 2000]

Subunits:
- x * 15951, calculated; Comamonas sp. [Wu 2006]

Molecular weight:
- mutase forms high-molecular-mass complexes which elute with the void-volume, mutase tends to associate even in the presence of SDS; Pseudomonas oleovorans [He 2000]
- 15951 Da (x * 15951, calculated); Comamonas sp. [Wu 2006]

pH range:
- 6.5-9.5 (56% and 59% of maximal activity at pH 6.5 and pH 9.5 respectively); Pseudomonas oleovorans [He 2000]

Thermal stability:
- 60 °C (recombinant HabA, inactivation above, 50% loss of activity at 70°C after 10 min); Pseudomonas oleovorans [Davis 2000]
- 85 °C (recombinant HabB, no loss of activity after 10 min); Pseudomonas oleovorans [Davis 2000]

Stability:
- mutase in crude extracts is stable in the presence of 2% SDS, the partially purified enzyme loses 50% activity in the presence of 0.1% SDS after 30 sec; Pseudomonas oleovorans [He 2000]

Cloning:
- expression in Escherichia coli; Comamonas sp., Pseudomonas putida [Wu 2006, Xiao 2006]
- expression of habA and habB in Escherichia coli; Pseudomonas oleovorans [Davis 2000]
- expression of HabB mutase in Escherichia coli; Pseudomonas oleovorans [Nadeau 2000]

Purification:
- Hitrap-SP/Hitrap-Q, filtration/precipitation, Cu2+-chelating chromatography; Pseudomonas oleovorans [He 2000]
- recombinant enzyme; Pseudomonas oleovorans [Nadeau 2000]
- recombinant HabB and HabA; Pseudomonas oleovorans [Davis 2000]

Application:
- synthesis (expression of enzyme plus nitrobenzene nitroreductase in Escherichia coli. Rapid and stoichiometric conversion of nitrobenzene to 2-aminophenol, of 2-nitroacetophenone to 2-amino-3-hydroxyacetophenone, and of 3-nitroacetophenone to 3-amino-2-hydroxyacetophenone, as well as further conversions. Final yields of aminophenols after extraction and recovery are over 64%); Pseudomonas oleovorans [Kadiyala 2003]

Names used:
- CnbB; Comamonas sp. [Wu 2006]

References:
[Nadeau 2000] Nadeau, L.J.; He, Z.; Spain, J.C. Production of 2-amino-5-phenoxyphenol from 4-nitrobiphenyl ether using nitrobenzene nitroreductase and hydroxylaminobenzene mutase from Pseudomonas pseudoalcaligenes JS45 (2000), J. Ind. Microbiol. Biotechnol., 24, 301-305.
[Davis 2000] Davis, J.K.; Paoli, G.C.; He, Z.; Nadeau, L.J.; Somerville, C.C.; Spain, J.C. Sequence analysis and initial characterization of two isozymes of hydroxylaminobenzene mutase from Pseudomonas pseudoalcaligenes JS45 (2000), Appl. Environ. Microbiol., 66, 2965-2971.
[He 2000] He, Z.; Nadeau, L.J.; Spain, J.C. Characterization of hydroxylaminobenzene mutase from pNBZ139 cloned from Pseudomonas pseudoalcaligenes JS45: a highly associated SDS-stable enzyme catalyzing an intramolecular transfer of hydroxy groups (2000), Eur. J. Biochem., 267, 1110-1116.
[Nadeau 2003] Nadeau, L.J.; He, Z.; Spain, J.C. Bacterial conversion of hydroxylamino aromatic compounds by both lyase and mutase enzymes involves intramolecular transfer of hydroxyl groups (2003), Appl. Environ. Microbiol., 69, 2786-2793.
[Kadiyala 2003] Kadiyala, V.; Nadeau, L.J.; Spain, J.C. Construction of Escherichia coli strains for conversion of nitroacetophenones to ortho-aminophenols (2003), Appl. Environ. Microbiol., 69, 6520-6526.
[Wu 2006] Wu, J.F.; Jiang, C.Y.; Wang, B.J.; Ma, Y.F.; Liu, Z.P.; Liu, S.J. Novel partial reductive pathway for 4-chloronitrobenzene and nitrobenzene degradation in Comamonas sp. strain CNB-1 (2006), Appl. Environ. Microbiol., 72, 1759-1765.
[Xiao 2006] Xiao, Y.; Wu, J.F.; Liu, H.; Wang, S.J.; Liu, S.J.; Zhou, N.Y. Characterization of genes involved in the initial reactions of 4-chloronitrobenzene degradation in Pseudomonas putida ZWL73 (2006), Appl. Microbiol. Biotechnol., 73, 166-171.